LncRNA DUXAP10 Could Function as a Promising Oncogene in Human Cancer
The LncRNA DUXAP10 Could Function as a Promising Oncogene in Human Cancer. Junjie Zhao, et al. Front Cell Dev Biol. 2022;10:832388. PMC8850700, F1

Relevant molecular mechanisms of DUXAP10 in the process of cell invasion and migration in cancers. In hepatocellular carcinoma, DUXAP10 enhances cell invasion and migration through the Wnt/β-catenin and PI3K/Akt signaling pathways. In papillary thyroid carcinoma, DUXAP10 mediates the activity of the Akt/mTOR pathway to regulate cancer cell invasion and migration. In gastric cancer, DUXAP10 is involved in the regulation of invasion and migration via combination with the RNA-binding protein HuR and subsequently increases the stability of β-catenin. In esophageal carcinoma, DUXAP10 regulates cell metastasis by binding with EZH2 and inhibiting p21 expression.

Text mining of the figure suggests these Homo sapiens genes: DUXAP10, EZH2, CTNNB1, MTOR
